Curated chemical-gene interactions, Comparative Toxicogenomics Database
Organism: Cricetulus griseus

The compound results in increased activity of protein:
- RORC (PMID 30818834)

Interactions in context:
- artemisinin inhibits the reaction [the compound results in increased activity of RORC protein] (PMID 30818834)
- Bortezomib inhibits the reaction [the compound results in increased activity of RORC protein] (PMID 30818834)
- chlormidazole inhibits the reaction [the compound results in increased activity of RORC protein] (PMID 30818834)
- Decitabine inhibits the reaction [the compound results in increased activity of RORC protein] (PMID 30818834)
- Etoposide inhibits the reaction [the compound results in increased activity of RORC protein] (PMID 30818834)
- fenpyroximate inhibits the reaction [the compound results in increased activity of RORC protein] (PMID 30818834)
- fluoxastrobin inhibits the reaction [the compound results in increased activity of RORC protein] (PMID 30818834)
- kresoxim-methyl inhibits the reaction [the compound results in increased activity of RORC protein] (PMID 30818834)
- picoxystrobin inhibits the reaction [the compound results in increased activity of RORC protein] (PMID 30818834)
- pyrachlostrobin inhibits the reaction [the compound results in increased activity of RORC protein] (PMID 30818834)
- Rotenone inhibits the reaction [the compound results in increased activity of RORC protein] (PMID 30818834)
- trifloxystrobin inhibits the reaction [the compound results in increased activity of RORC protein] (PMID 30818834)

Compound: Doxycycline (MeSH D004318)
